Total Synthesis of (±)-Phyllantidine: Development and Mechanistic Evaluation of a Ring Expansion for Installation of Embedded Nitrogen-Oxygen Bonds
Total Synthesis of (±)-Phyllantidine: Development and Mechanistic Evaluation of a Ring Expansion for Installation of Embedded Nitrogen-Oxygen Bonds. Kyle M. Lambert, et al. Angew Chem Int Ed Engl. ;59(24):9757-9766. PMC7448577, S9

18O-labeling experiments for the expansion of 36 → 37 and possible mechanism pathway II.
